EC 7.2.2.8: P-type Cu+ transporter (BRENDA) (part 2 of 4)

Protein in Archaeoglobus fulgidus: copA (O29777) [Mandal 2002, Sazinsky 2006, Tsuda 2009, Cattoni 2008, Rice 2006, Mandal 2003, Yang 2007, Padilla-Benavides 2012, Gonzalez-Guerrero 2008, Agarwal 2010, Gonzalez-Guerrero 2009, Roman 2010, Bredeston 2016]; studied in [Mandal 2004]
Natural substrates and products in Archaeoglobus fulgidus: ATP + H2O + Cu+[side 1] -> ADP + phosphate + Cu+[side 2] [Sazinsky 2006, Tsuda 2009, Mandal 2003, Padilla-Benavides 2012, Gonzalez-Guerrero 2009]; ATP + H2O + Cu+[side 1] -> ADP + phosphate + Cu+[side 2] (the Cu+ chaperone CopZ interacts with and delivers the metal to the Cu+-ATPase metal-binding site) [Gonzalez-Guerrero 2008]; ATP + H2O + Cu+[side 1] -> ADP + phosphate + Cu+[side 2] (the enzyme drives the efflux of Cu+ from the cell cytoplasm) [Gonzalez-Guerrero 2009]; in absence of other ligands, CopZ transfers Cu+ to the wild type enzyme CopA [Gonzalez-Guerrero 2009]
Substrates and products in Archaeoglobus fulgidus: ATP + H2O + Ag+[side 1] -> ADP + phosphate + Ag+[side 2] (the enzyme is activated by Ag+ and to a lesser extent by Cu+. Maximum Cu+-ATPase activity is 25% of that measured in the presence of Ag+. However, Cu+interacts with the enzyme with higher apparent affinity. The activation by Ag+ or Cu+is dependent on the presence of millimolar amounts of cysteine. In the presence of ATP, these metals drive the formation of an acid-stable phosphoenzyme with apparent affinities similar to those observed in the ATPase activity determinations. Comparable levels of phosphoenzyme are reached in the presence of both cations. The stimulation of phosphorylation by the cations suggests that CopA drives the outward movement of the metal) [Mandal 2002]; ATP + H2O + Cu+[side 1] -> ADP + phosphate + Cu+[side 2] (the enzyme is activated by Ag+ and to a lesser extent by Cu+. Maximum Cu+-ATPase activity is 25% of that measured in the presence of Ag+.However, Cu+interacts with the enzyme with higher apparent affinity. The activation by Ag+ or Cu+is dependent on the presence of millimolar amounts of cysteine. In the presence of ATP, these metals drive the formation of an acid-stable phosphoenzyme with apparent affinities similar to those observed in the ATPase activity determinations. Comparable levels of phosphoenzyme are reached in the presence of both cations. The stimulation of phosphorylation by the cations suggests that CopA drives the outward movement of the metal) [Mandal 2002]; ATP + H2O + Ag+[side 1] -> ADP + phosphate + Ag+[side 2] (Ag+-ATPase activity is measured as the difference between the activity in the medium with Ag+ and that measured in the same medium without Ag+) [Cattoni 2008]; ATP + H2O + Ag+[side 1] -> ADP + phosphate + Ag+[side 2] [Rice 2006, Yang 2007]; ATP + H2O + Cu+[side 1] -> ADP + phosphate + Cu+[side 2] [Rice 2006, Yang 2007, Gonzalez-Guerrero 2008]; ATP + H2O + Ag+[side 1] -> ADP + phosphate + Ag+[side 2] (although the enzyme binds Cu+ with 15 times higher apparent affinity, Ag+ drives a faster turnover because the enzyme(Ag) form undergoes a faster dephosphorylation than the enzyme(Cu) form) [Mandal 2003]; ATP + H2O + Cu+[side 1] -> ADP + phosphate + Cu+[side 2] (although the enzyme binds Cu+ with 15 times higher apparent affinity, Ag+ drives a faster turnover because theenzyme(Ag) form undergoes a faster dephosphorylation than the enzyme(Cu) form) [Mandal 2003]; ATP + H2O + Cu+[side 1] -> ADP + phosphate + Cu+[side 2] (Tyr682, Asn683, Met711 and Ser715 are identified as required for Cu+ binding) [Mandal 2004]
Substrates and products in Archaeoglobus fulgidus: experimental evidence supports a model where the Cu+-loaded chaperone interacts with an electropositive platform formed by a kink in the second transmembrane helix of the ATPase. Subsequently, three invariant ATPase residues participate in the ligand exchange that mobilizes Cu+ from the chaperone to the transmembrane helices-metal-binding sites [Padilla-Benavides 2012]; ATP + H2O + Cu+[side 1] -> ADP + phosphate + Cu+[side 2] (mechanism of Cu+ transfer) [Gonzalez-Guerrero 2009]; 4-nitrophenyl phosphate + H2O + Cu+[side 1] -> 4-nitrophenol + phosphate + Cu+[side 2] [Bredeston 2016]; ATP + H2O + Cu+[side 1] -> ADP + phosphate + Cu+[side 2] (catalytic proficiency of CopA is slightly higher toward its natural substrate ATP than toward 4-nitrophenyl phosphate) [Bredeston 2016]
Metals and ions in Archaeoglobus fulgidus: high salt concentration stimulate the ATPase, reaching a plateau at 400500 mM. This effect appears independent of the cation, since NaCl or KCl yields similar Ag-ATPase stimulation. Experiments using N-methylglucamine to increase ionic strength in the medium could not confirm this point. Although the amine at low concentration (under 10 mM) stimulats the ATPase as NaCl or KCl, it leads to a sharp inactivation at higher concentrations [Mandal 2002]; Mg2+ (required) [Tsuda 2009]; Ag+ (full-length CopA has submicromolar affinity for Ag+, but is inhibited by concentrations above 0.001 mM. Deletion of both metal-binding domains has no effect on affinity but results in loss of this inhibition. Individual deletions implicate the N-terminal metal-binding domains in causing the inhibition at concentrations above 0.001 mM) [Rice 2006]; Cu+ (full-length CopA has submicromolar affinity for Cu+, but is inhibited by concentrations above 0.001 mM. Deletion of both metal-binding domains has no effect on affinity but results in loss of this inhibition. Individual deletions implicate the N-terminal metal-binding domains in causing the inhibition at concentrations above 0.001 mM) [Rice 2006]; Cu+ (the enzyme contains 2.2 Cu+ and 3.1 ions Cu+ per molecule in the absence and presence of 2.5 mM ADP-Mg2+, respectively) [Gonzalez-Guerrero 2009]; Mg2+ (required, bound to ATP) [Gonzalez-Guerrero 2009]; Mg2+ (essential activator for the hydrolysis of 4-nitrophenylphosphate) [Bredeston 2016]; no effect on the reaction with 4-nitrophenylphosphate: Mn2+, Co2+, Sr2+, Ba2+ [Bredeston 2016]
Activators (+) in Archaeoglobus fulgidus: dithiothreitol is necessary in the medium to maintain the metal in its Cu(I) redox state [Mandal 2002]; Cys (millimolar concentration of Cys increase the activity about 800fold. Cys is a non-essential activator of the enzyme, interacting with the cytoplasmic side of the enzyme. K1/2 of 4 mM) [Yang 2007]; Phospholipid (addition of phospholipids leads to a significant increase in CopA phosphomonoesterase turnover) [Bredeston 2016]
Inhibitors (-) in Archaeoglobus fulgidus: N-methylglucamine [Mandal 2002]; oligomycin [Mandal 2002]; vanadate [Mandal 2002]
Ki in Archaeoglobus fulgidus: 0.0047 mM for oligomycin (pH 6.1, 75°C) [Mandal 2002]
IC50 in Archaeoglobus fulgidus: 0.024 mM for vanadate (pH 6.1, 75°C) [Mandal 2002]; 25 mM for N-methylglucamine (pH 6.1, 75°C) [Mandal 2002]
KM in Archaeoglobus fulgidus: 0.25 mM for ATP (pH 6.1, 75°C, ATPase activity) [Mandal 2002]; kinetic parameters for phosphorylation and dephosphorylation of CopA [Rice 2006]; 0.22 mM for ATP (pH 7.5, 20°C, C27A/C30A mutant enzyme) [Mandal 2003]; 0.27 mM for ATP (pH 7.5, 20°C, wild-type enzyme) [Mandal 2003]; free Cu+/ATPase activity kinetic parameters and binding stoichiometry of wild type, and mutants M158A, M158C, E205A, E205C, D336A, D336C and S139A/G140A [Padilla-Benavides 2012]; 0.11 mM for ATP (pH 6.1, 75°C) [Bredeston 2016]; 9 mM for 4-nitrophenyl phosphate (pH 6.1, 75°C) [Bredeston 2016]
kcat in Archaeoglobus fulgidus: kinetic parameters for phosphorylation and dephosphorylation of CopA [Rice 2006]; free Cu+/ATPase activity kinetic parameters and binding stoichiometry pf wild type, and mutants M158A, M158C, E205A, E205C, D336A, D336C and S139A/G140A [Padilla-Benavides 2012]; 0.26 s-1 for ATP (pH 6.1, 75°C) [Bredeston 2016]; 5.9 s-1 for 4-nitrophenyl phosphate (pH 6.1, 75°C) [Bredeston 2016]
Function in Archaeoglobus fulgidus: physiological function (the enzyme couples the hydrolysis of ATP to the efflux of cytoplasmic Cu+) [Padilla-Benavides 2012]; physiological function (couple the energy of ATP hydrolysis to heavy metal ion translocation across membranes) [Agarwal 2010]; physiological function the enzyme is involved in transporting Cu+ throughout biological membranes [Roman 2010]
Localisation in Archaeoglobus fulgidus: membrane [Padilla-Benavides 2012, Gonzalez-Guerrero 2009]; membrane (integral membrane protein) [Agarwal 2010]
Variants in Archaeoglobus fulgidus: H462Q (the mutation reduces the affinity for adenosine 5'-[beta, gamma-methylene]triphosphate about 20fold) [Tsuda 2009]; C27A/C30A (replacement of Cys in the N-terminal metal binding domain, mutation leads to about 40% reduction in Ag+ activated ATPase activity and about 60% reduction in Cu+-activated ATPase activity. The mutant enzyme binds Cu+, Ag+, and ATP with the same high apparent affinities as the wild-type enzyme. Evidence that the N-terminal metal binding domain disruption has no effect on the E1-E2 equilibrium is provided by the normal interaction of ATP acting with low affinity and the unaffected IC50 for vanadate inhibition observed in the C27A/C30A-substituted enzyme) [Mandal 2003]; C27A/C30A/C751A/C754A (mutation leads to about 40% reduction in Ag+ activated ATPase activity and about 60% reduction in Cu+-activated ATPase activity) [Mandal 2003]; C380A/C382A (the mutant enzyme binds ATP, indicating its correct folding and suggesting that enzyme turnover is prevented by the lack of metal binding to the transmembrane site) [Mandal 2003]; C751A/C754A (the mutant enzyme has no significant effect on ATPase activity, enzyme phosphorylation, apparent binding affinities of ligands, or E1-E2 equilibrium) [Mandal 2003]; I685E (Cu+/ATPase activity is about 50% of the activity of the wild-type enzyme) [Mandal 2004]; I685T (Cu+/ATPase activity is about 25% of the activity of the wild-type enzyme) [Mandal 2004]; L686A (Cu+/ATPase activity is about 80% of the activity of the wild-type enzyme) [Mandal 2004]; M711A (no Cu+/ATPase activity) [Mandal 2004]; M711C (no Cu+/ATPase activity) [Mandal 2004]; Tyr682, Asn683, Met711 and Ser715 are identified as required for Cu+ binding. Replacement of these residues abolishes enzyme activity. These mutant proteins do not undergo Cu+-dependent phosphorylation by ATP but are phosphorylated by inorganic phosphate in the absence of Cu+ [Mandal 2004]; N683A (no Cu+/ATPase activity) [Mandal 2004]; N683Q (no Cu+/ATPase activity) [Mandal 2004]; P688A (Cu+/ATPase activity is about 70% of the activity of the wild-type enzyme) [Mandal 2004]; P704A (Cu+/ATPase activity is about 75% of the activity of the wild-type enzyme) [Mandal 2004]; S714A (Cu+/ATPase activity is about 30% of the activity of the wild-type enzyme) [Mandal 2004]; S714R (Cu+/ATPase activity is about 65% of the activity of the wild-type enzyme) [Mandal 2004]; S715A (no Cu+/ATPase activity) [Mandal 2004]; S715R (no Cu+/ATPase activity) [Mandal 2004]
Variants in Archaeoglobus fulgidus: Y682A (no Cu+/ATPase activity) [Mandal 2004]; Y682S (Cu+/ATPase activity is about 10% of the activity of the wild-type enzyme) [Mandal 2004]; D336A (free Cu+/ATPase activity kinetic parameters and binding stoichiometry of wild type and mutant enzyme) [Padilla-Benavides 2012]; D336A (mutation does not affect the ATPase activity when stimulated by free Cu+ in the assay media, nor does the mutation impair Cu+ binding to transmembrane metal-binding site) [Padilla-Benavides 2012]; D336A (the mutant shows increased Vmax value compared to the wild type enzyme) [Padilla-Benavides 2012]; D336C (free Cu+/ATPase activity kinetic parameters and binding stoichiometry of wild type and mutant enzyme) [Padilla-Benavides 2012]; D336C (mutation does not affect the ATPase activity when stimulated by free Cu+ in the assay media, nor does the mutation impair Cu+ binding to transmembrane metal-binding site) [Padilla-Benavides 2012]; D336C (the mutant shows increased Vmax value compared to the wild type enzyme) [Padilla-Benavides 2012]; E205A (free Cu+/ATPase activity kinetic parameters and binding stoichiometry of wild type and mutant enzyme) [Padilla-Benavides 2012]; E205A (mutation does not affect the ATPase activity when stimulated by free Cu+ in the assay media, nor does the mutation impair Cu+ binding to transmembrane metal-binding site) [Padilla-Benavides 2012]; E205A (the mutant shows increased Vmax value compared to the wild type enzyme) [Padilla-Benavides 2012]; E205C (free Cu+/ATPase activity kinetic parameters and binding stoichiometry of wild type and mutant enzyme) [Padilla-Benavides 2012]; E205C (mutation does not affect the ATPase activity when stimulated by free Cu+ in the assay media, nor does the mutation impair Cu+ binding to transmembrane metal-binding site) [Padilla-Benavides 2012]; E205C (the mutant shows increased Vmax value compared to the wild type enzyme) [Padilla-Benavides 2012]; K145A/S149A/R152A/R153A/R154A (mutation does not affect the ATPase activity when stimulated by free Cu+ in the assay media, nor does the mutation impair Cu+ binding to transmembrane metal-binding site) [Padilla-Benavides 2012]; M158A (free Cu+/ATPase activity kinetic parameters and binding stoichiometry of wild type and mutant enzyme) [Padilla-Benavides 2012]; M158A (mutation does not affect the ATPase activity when stimulated by free Cu+ in the assay media, nor does the mutation impair Cu+ binding to transmembrane metal-binding site) [Padilla-Benavides 2012]
Variants in Archaeoglobus fulgidus: M158A (the mutant shows reduced Vmax value compared to the wild type enzyme) [Padilla-Benavides 2012]; M158C (free Cu+/ATPase activity kinetic parameters and binding stoichiometry of wild type and mutant enzyme) [Padilla-Benavides 2012]; M158C (mutation does not affect the ATPase activity when stimulated by free Cu+ in the assay media, nor does the mutation impair Cu+ binding to transmembrane metal-binding site) [Padilla-Benavides 2012]; M158C (the mutant shows increased Vmax value compared to the wild type enzyme) [Padilla-Benavides 2012]; S139A/G140A (free Cu+/ATPase activity kinetic parameters and binding stoichiometry of wild type and mutant enzyme) [Padilla-Benavides 2012]; S139A/G140A (mutation does not affect the ATPase activity when stimulated by free Cu+ in the assay media, nor does the mutation impair Cu+ binding to transmembrane metal-binding site) [Padilla-Benavides 2012]; S139A/G140A (the mutant shows increased Vmax value compared to the wild type enzyme) [Padilla-Benavides 2012]; C382A (the mutant exhibits reduced copper binding activity) [Gonzalez-Guerrero 2009]; M711A (the mutant exhibits reduced copper binding activity) [Gonzalez-Guerrero 2009]; S715A (the mutant exhibits reduced copper binding activity) [Gonzalez-Guerrero 2009]; Y682A (the mutant exhibits reduced copper binding activity) [Gonzalez-Guerrero 2009]
pH optimum in Archaeoglobus fulgidus: 6.1-6.5 [Mandal 2002]; 7.5 (assay at) [Mandal 2003]; 6.1 (assay at) [Yang 2007, Gonzalez-Guerrero 2008]
pH range in Archaeoglobus fulgidus: 6-7 (pH 6.0: about 30% of maximal activity, pH 7.0: about 30% of maximal activity) [Mandal 2002]
Temperature optimum in Archaeoglobus fulgidus: 75 °C [Mandal 2002]; 20 °C (assay at) [Mandal 2003]; 75 °C (assay at) [Yang 2007, Gonzalez-Guerrero 2008]; 75 assay at [Roman 2010]; 70-80 °C (hydrolysis of 4-nitrophenyl phosphate) [Bredeston 2016]
Temperature range in Archaeoglobus fulgidus: 60-80 °C (60°C: about 55% of maximal activity, 80°C: about 75% of maximal activity) [Mandal 2002]
Thermal stability in Archaeoglobus fulgidus: 66-85 °C (incubation of CopA in the absence of substrates at temperatures in the 6685°C range leads to an irreversible exponential decrease in enzyme activity suggesting a two-state process involving fully-active and inactive molecules. Although CopA inactivated much slower than mesophilic proteins, the activation energy is similar to that observed for mesophilic P-type ATPases. The inactivation process is found to be associated with the irreversible partial unfolding of the polypeptide chain. However, the inactive thermally denatured protein still conserves large hydrophobic regions and considerable secondary structure) [Cattoni 2008]; 75 °C (complete and irreversible inactivation after 70 min) [Cattoni 2008]
Crystal structure in Archaeoglobus fulgidus: wild-type and selenomethionine CopA-ATP binding domain, hanging drop vapor diffusion method, using 100 mM sodium acetate, pH 4.6, 58% polyethylene glycol 4000, and 1020% glycerol [Sazinsky 2006]; with bound adenosine 5'-[beta, gamma-methylene]triphosphate or ADP and Mg2+, vapor diffusion method, using 5% (w/v) PEG 6000, 1.25-1.5M NaCl and 100 mM MES, pH 5.5-5.75, at 10°C [Tsuda 2009]; sitting drop method, crystal structure of the apo, oxidized C-terminal-metal binding domain to 2.0 A resolution. In the structure, two C-terminal-metal binding domain monomers form a domain-swapped dimer [Agarwal 2010]
Cloning in Archaeoglobus fulgidus: expression in Escherichia coli [Mandal 2002, Cattoni 2008, Rice 2006, Mandal 2003, Gonzalez-Guerrero 2008, Gonzalez-Guerrero 2009, Roman 2010]; expressed in Escherichia coli BL21Star(DE3)pLysS cells [Sazinsky 2006]; expressed in Escherichia coli Top10 cells [Tsuda 2009]; CopA cDNA lacking the N-terminal metal binding domain and the C-terminal metal-binding domain coding regions is ligated into pEXP-NT vector, which adds an N terminus His6 tag sequence is used as a template to introduce the mutations coding for the single substitutions M158A, M158C, E205A, E205C, D336A, and D336C, and the multiple replacements S139A/G140A and K145A/S149A/R152A/R153A/R154A [Padilla-Benavides 2012]; expressed in Escherichia coli BL21(DE3) cells [Padilla-Benavides 2012]; expressed in Escherichia coli BL21(DE3)pLysS cells [Gonzalez-Guerrero 2009]
Purification in Archaeoglobus fulgidus: streptactin column chromatography [Sazinsky 2006]; Ni Sepharose 6 column chromatography and Superdex 75 gel filtration [Tsuda 2009]; Ni-NTA column chromatography [Padilla-Benavides 2012]
Names used in Archaeoglobus fulgidus: Ag+/Cu+-ATPase [Mandal 2002]; CopA [Sazinsky 2006, Tsuda 2009, Rice 2006, Mandal 2003, Yang 2007, Mandal 2004, Padilla-Benavides 2012, Agarwal 2010, Gonzalez-Guerrero 2009, Roman 2010]; Cu+-ATPase [Sazinsky 2006, Padilla-Benavides 2012, Gonzalez-Guerrero 2008]; Cu+-transporting P-type ATPase [Tsuda 2009]; Cu+-transporting ATPase [Mandal 2004]; Cu+ transport ATPase [Padilla-Benavides 2012, Gonzalez-Guerrero 2009]; Cu(+)-ATPase [Agarwal 2010]
Organic Solvent Stability in Archaeoglobus fulgidus: guanidine-HCl the incubation of the enzyme reconstituted in phospholipid/detergent mixed micelles with high concentrations of guanidinium hydrochloride at 25°C induces a reversible decrease in fluorescence quantum yield, far-UV ellipticity, and loss of ATPase and phosphatase activities. Refolding of the enzyme from this unfolded state leads to recovery of full biological activity and all the structural features of the native enzyme. The unfolding shows typical characteristics of a two-state process. Most of the secondary and tertiary structures are disrupted. The fraction of Trp fluorescence accessible to soluble quenchers shifts from 0.52 in the native state to 0.96 in the unfolded state, with a significant spectral redshift. Hydrophobic patches in the enzyme, mainly located in the transmembrane region, are disrupted as indicated by 1-anilino-naphtalene-8-sulfonate fluorescence. Nevertheless, the unfolded state has a small but detectable amount of residual structure, which might play a key role in both CopA folding and adaptation for working at high temperatures [Roman 2010]
pH Optimum in Archaeoglobus fulgidus: 6.1 assay [Roman 2010]

Protein in Escherichia coli: studied in [Fan 2002, Wijekoon 2017]; gene copA [Padilla-Benavides 2014]; A0A061K6S9 (gene copA) [Drees 2015]; copA (Q59385) [Meydan 2017]
Natural substrates and products in Escherichia coli: ATP + H2O + Cu+ -> ADP + phosphate + Cu+ [Fan 2002]; ATP + H2O + Cu+[side 1] -> ADP + phosphate + Cu+[side 2] (CopA forms a phosphorylated intermediate) [Fan 2002]; ATP + H2O + Cu+[side 1] -> ADP + phosphate + Cu+[side 2] [Padilla-Benavides 2014, Drees 2015]
Substrates and products in Escherichia coli: ATP + H2O + Cu+[side 1] -> ADP + phosphate + Cu+[side 2] (in the presence of ATP, all Cu+ is released from the ATPase, dependence of metal transfer on ATP hydrolysis) [Padilla-Benavides 2014]; intramolecular copper transfer within CopA metal-binding domains, quantitative analysis via analytical gel filtration, overview [Drees 2015]; ATP + H2O + Cu+[side 1] -> ADP + phosphate + Cu+[side 2] [Wijekoon 2017]; in giant unilamellar vesicles, no Cu leakage or passive diffusion is found. The observed Cu uptake relies completely on active transportation [Wijekoon 2017]
Metals and ions in Escherichia coli: Ag+ (stimulating) [Fan 2002]; Cu+ (stimulating) [Fan 2002]; divalent cations Cu(II), Zn(II), or Co(II) could not substitute Cu(I) or Ag(I) [Fan 2002]; Sodium azide (inhibits ATP hydrolysis) [Fan 2002]; vanadate (inhibitor) [Fan 2002]; Mg2+ (required) [Padilla-Benavides 2014, Drees 2015]; copper (enzyme binds Cu(I) witrh subfemtomolar affinity) [Wijekoon 2017]
Activators (+) in Escherichia coli: metal-binding domain copper-loaded MBD1 serves CopA in a chaperone-like fashion, copper-loaded metal-binding domain MBD2 shows negligible stimulation [Drees 2015]
Inhibitors (-) in Escherichia coli: Bathocuproine disulfonate (i.e. BCS, Cu(I) chelator, reduces enzyme activity) [Fan 2002]; hydroxylamine (sensitive to) [Fan 2002]; KOH (sensitive to) [Fan 2002]; vanadate (0.2 mM, complete inhibition. Vanadate binds irreversibly to the P-domain phosphorylation site) [Wijekoon 2017]
KM in Escherichia coli: 0.00045 mM for Cu+ (apparent Km-value of C14A/C17A/C110A/C113A mutant protein, pH 6.8, 20°C) [Fan 2002]; 0.0015 mM for Cu+ (apparent Km-value of wild-type protein, pH 6.8, 20°C) [Fan 2002]; 0.5 mM for ATP (pH 6.8, 20°C) [Fan 2002]; Cu+-ATPase activity kinetic parameters and binding stoichiometry of recombinant wild-type and mutant enzymes, overview [Padilla-Benavides 2014]
Specific activity in Escherichia coli: ATPase hydrolysis rates of purified and reconstituted wild-type CopA and enzyme truncation mutants [Drees 2015]
Function in Escherichia coli: physiological function (Escherichia coli CopA is a copper ion-translocating P-type ATPase that confers copper resistance) [Fan 2002]; malfunction (mutation of CopA extracellular loops or the electropositive surface of CusF leads to a decrease in Cu+ transfer efficiency, while mutation of Met and Glu residues proposed to be part of the metal exit site in the ATPase yields enzymes with lower turnover rates, although Cu+ transfer is minimally affected) [Padilla-Benavides 2014]; homology modeling of EcCopA, docking of the apo-EcCusF, PDB ID 1ZEQ, or the holo-EcCusF, PDB ID 2VB2, structures with the extracellular periplasmic loops of the ATPase [Padilla-Benavides 2014]; physiological function (mechanism of ATPase-mediated Cu+ export and delivery to periplasmic chaperones, specific transfer occurs after protein-protein recognition and interaction, requirement of multiple homologous transporters and chaperones for specificity in Cu+ delivery to alternative protein targets. Cellular copper homeostasis requires transmembrane transport and compartmental trafficking while maintaining the cell essentially free of uncomplexed Cu2+/+. In bacteria, soluble cytoplasmic and periplasmic chaperones bind and deliver Cu+ to target transporters or metalloenzymes. Transmembrane Cu+-ATPases couple the hydrolysis of ATP to the efflux of cytoplasmic Cu+. Cytosolic Cu+ chaperones (CopZ) interact with a structural platform in Cu+-ATPases (CopA) and deliver copper into the ion permeation path. CusF is a periplasmic Cu+ chaperone that supplies Cu+ to the CusCBA system for efflux to the extracellular milieu. Direct Cu+ transfer from the ATPase CopA to the periplasmic chaperone CusF requiring the specific interaction of the Cu+-bound form of CopA with apo-CusF for subsequent metal transfer upon ATP hydrolysis, the reverse Cu transfer from CusF to CopA is not observed) [Padilla-Benavides 2014]; evolution (the enzme belongs to the superfamily of P-type ATPases, which are capable of exporting transition metal ions at the expense of ATP hydrolysis. P1BATPases share a conserved structure of three cytoplasmic domains linked by a transmembrane domain. In addition, they possess a unique class of domains located at the N-terminus. P1B-ATPases show general functional divergence of tandem metal-binding domains, which is governed by the length of the inter-domain linker) [Drees 2015]; roles of the two adjacent metal-binding domains of CopA: the distal N-terminal metal-binding domain possesses a function analogous to the metallochaperones of related prokaryotic copper resistance systems, that is its involvement in the copper transfer to the membrane integral ion-binding sites of CopA. In contrast, the proximal domain metal-binding domain has a regulatory role by suppressing the catalytic activity of CopA in absence of copper [Drees 2015]
Function in Escherichia coli: physiological function (P1B-ATPases are among the most common resistance factors to metal-induced stress, they are capable of exporting transition metal ions at the expense of ATP hydrolysis. Copper binding to metal-binding domains appears non-essential, because no loss of function is observed when the ligand CxxC motifs are omitted) [Drees 2015]; physiological function (the CopA chaperone is expressed in Escherichia coli from the same gene that encodes the transporter. Some ribosomes translating CopA undergo programmed frameshifting, terminate translation in the -1 frame, and generate the 70 aa-long polypeptide CopA(Z), which helps cells survive toxic copper concentrations. High efficiency of frameshifting is achieved by the combined stimulatory action of a slippery sequence, an mRNA pseudoknot, and the CopA nascent chain) [Meydan 2017]
Localisation in Escherichia coli: membrane (inner membrane) [Wijekoon 2017]
Variants in Escherichia coli: C14A/C17A/C110A/C113A (increase in affinity for Cu(II)) [Fan 2002]; C479A (mutation results in lost of resistance to copper) [Fan 2002]; C481A (mutation results in lost of resistance to copper) [Fan 2002]; C481H (mutation results in lost of resistance to copper) [Fan 2002]; D207A/N208A/M209A/M210A (site-directed mutagenesis) [Padilla-Benavides 2014]; E287A (site-directed mutagenesis) [Padilla-Benavides 2014]; E287C (site-directed mutagenesis) [Padilla-Benavides 2014]; K23A/K30A/K31A/H35A/R50A (site-directed mutagenesis) [Padilla-Benavides 2014]; M204A (site-directed mutagenesis) [Padilla-Benavides 2014]; M204C (site-directed mutagenesis) [Padilla-Benavides 2014]; M279A/E280A/H283A (site-directed mutagenesis) [Padilla-Benavides 2014]; interaction analysis of recombinant wild-type and mutant enzymes CopA and chaperones CusF, overview [Padilla-Benavides 2014]; T212A/D214A/N215A/S217A (site-directed mutagenesis) [Padilla-Benavides 2014]; W273A/W276A/F277A (site-directed mutagenesis) [Padilla-Benavides 2014]; W797A/T800A/T802A (site-directed mutagenesis) [Padilla-Benavides 2014]; C14S/C17S (site-directed mutagenesis, a dysfunctional non-copper-binding mutant) [Drees 2015]; construction of several truncation mutants of the metal-binding domains of CopA enzyme. Complementation of copA-deficient Escherichia coli strain DC194 by homologous expression of the wild-type and mutant enzymes to different extents and growth monitoring in copper-supplemented media, overview [Drees 2015]
Subunits in Escherichia coli: x * 87900, SDS-PAGE [Wijekoon 2017]
pH optimum in Escherichia coli: 8 (assay at) [Padilla-Benavides 2014]
Temperature optimum in Escherichia coli: 22 °C (assay at room temperature) [Padilla-Benavides 2014]
Cloning in Escherichia coli: gene copA lacking the N-metal-binding-domain-coding regions, recombinant expression of His-tagged wild-type and mutant enzymes in Escherichia coli strain BL21(DE3)lambda [Padilla-Benavides 2014]; expression in Escherichia coli [Wijekoon 2017]
Purification in Escherichia coli: CopA purified from dodecylmaltoside-solubilized membranes by metal chelate affinity chromatography, presence of a small amount of copper during solubilization and purification found to result in a more active and stable CopA [Fan 2002]
Names used in Escherichia coli: CopA [Fan 2002, Padilla-Benavides 2014, Drees 2015, Wijekoon 2017, Meydan 2017]; Cu+-ATPase [Padilla-Benavides 2014]; EcCopA [Padilla-Benavides 2014]; copper export ATPase [Drees 2015]; P1B-ATPase [Drees 2015]

References:
[Fan 2002] Fan, B.; Rosen, B.P. Biochemical characterization of CopA, the Escherichia coli Cu(I)-translocating P-type ATPase (2002), J. Biol. Chem., 277, 46987-46992.
[Mandal 2002] Mandal, A.K.; Cheung, W.D.; Arguello, J.M. Characterization of a thermophilic P-type Ag+/Cu+-ATPase from the extremophile Archaeoglobus fulgidus (2002), J. Biol. Chem., 277, 7201-7208.
[Sazinsky 2006] Sazinsky, M.H.; Mandal, A.K.; Argueello, J.M.; Rosenzweig, A.C. Structure of the ATP binding domain from the Archaeoglobus fulgidus Cu+-ATPase (2006), J. Biol. Chem., 281, 11161-11166.
[Tsuda 2009] Tsuda, T.; Toyoshima, C. Nucleotide recognition by CopA, a Cu+-transporting P-type ATPase (2009), EMBO J., 28, 1782-1791.
[Cattoni 2008] Cattoni, D.I.; Gonzalez Flecha, F.L.; Argueello, J.M. Thermal stability of CopA, a polytopic membrane protein from the hyperthermophile Archaeoglobus fulgidus (2008), Arch. Biochem. Biophys., 471, 198-206.
[Rice 2006] Rice, W.J.; Kovalishin, A.; Stokes, D.L. Role of metal-binding domains of the copper pump from Archaeoglobus fulgidus (2006), Biochem. Biophys. Res. Commun., 348, 124-131.
[Mandal 2003] Mandal, A.K.; Argueello, J.M. Functional roles of metal binding domains of the Archaeoglobus fulgidus Cu(+)-ATPase CopA (2003), Biochemistry, 42, 11040-11047.
[Yang 2007] Yang, Y.; Mandal, A.K.; Bredeston, L.M.; Gonzalez-Flecha, F.L.; Argueello, J.M. Activation of Archaeoglobus fulgidus Cu(+)-ATPase CopA by cysteine (2007), Biochim. Biophys. Acta, 1768, 495-501.
[Mandal 2004] Mandal, A.K.; Yang, Y.; Kertesz, T.M.; Argueello, J.M. Identification of the transmembrane metal binding site in Cu+-transporting PIB-type ATPases (2004), J. Biol. Chem., 279, 54802-54807.
[Padilla-Benavides 2012] Padilla-Benavides, T.; McCann, C.J.; Argüello, J.M. The mechanism of Cu+ transport ATPases: interaction with CU+ chaperones and the role of transient metal-binding sites (2012), J. Biol. Chem., 288, 69-78.
[Gonzalez-Guerrero 2008] Gonzalez-Guerrero, M.; Argueello, J.M. Mechanism of Cu+-transporting ATPases: soluble Cu+ chaperones directly transfer Cu+ to transmembrane transport sites (2008), Proc. Natl. Acad. Sci. USA, 105, 5992-5997.
[Agarwal 2010] Agarwal, S.; Hong, D.; Desai, N.; Sazinsky, M.; Argüello, J.; Rosenzweig, A. Structure and interactions of the C-terminal metal binding domain of Archaeoglobus fulgidus CopA (2010), Proteins, 78, 2450-2458.
[Gonzalez-Guerrero 2009] Gonzalez-Guerrero, M.; Hong, D.; Argueello, J.M. Chaperone-mediated Cu+ delivery to Cu+ transport ATPases: requirement of nucleotide binding (2009), J. Biol. Chem., 284, 20804-20811.
[Roman 2010] Roman, E.A.; Argüello, J.M.; Gonzalez Flecha, F.L. Reversible unfolding of a thermophilic membrane protein in phospholipid/detergent mixed micelles (2010), J. Mol. Biol., 397, 550-559.
[Padilla-Benavides 2014] Padilla-Benavides, T.; George Thompson, A.M.; McEvoy, M.M.; Argueello, J.M. Mechanism of ATPase-mediated Cu+ export and delivery to periplasmic chaperones: the interaction of Escherichia coli CopA and CusF (2014), J. Biol. Chem., 289, 20492-20501.
[Drees 2015] Drees, S.L.; Beyer, D.F.; Lenders-Lomscher, C.; Luebben, M. Distinct functions of serial metal-binding domains in the Escherichia coli P1B-ATPase CopA (2015), Mol. Microbiol., 97, 423-438.
[Bredeston 2016] Bredeston, L.M.; Gonzalez Flecha, F.L. The promiscuous phosphomonoestearase activity of Archaeoglobus fulgidus CopA, a thermophilic Cu+ transport ATPase (2016), Biochim. Biophys. Acta, 1858, 1471-1478 .
[Wijekoon 2017] Wijekoon, C.J.; Udagedara, S.R.; Knorr, R.L.; Dimova, R.; Wedd, A.G.; Xiao, Z. Copper ATPase CopA from Escherichia coli quantitative correlation between ATPase activity and vectorial copper transport (2017), J. Am. Chem. Soc., 139, 4266-4269 .
[Meydan 2017] Meydan, S.; Klepacki, D.; Karthikeyan, S.; Margus, T.; Thomas, P.; Jones, J.E.; Khan, Y.; Briggs, J.; Dinman, J.D.; Vazquez-Laslop, N.; Mankin, A.S. Programmed ribosomal frameshifting generates a copper transporter and a copper chaperone from the same gene (2017), Mol. Cell, 65, 207-219 .